Ortholog: lisH domain-containing protein FOPNL
KEGG ortholog K16535
Symbol: FOPNL, FOR20

## Functional classification
- KEGG Orthology (KO) > Brite Hierarchies > Protein families: genetic information processing > Chromosome and associated proteins
- KEGG Orthology (KO) > Brite Hierarchies > Protein families: signaling and cellular processes > Cilium and associated proteins
- Chromosome and associated proteins > Eukaryotic type > Centrosome formation proteins > Pericentriolar materials (PCM) > Centriolar satellite
- Cilium and associated proteins > Primary cilia and associated proteins > Other primary cilia associated proteins

## Genes in model organisms
- Homo sapiens (human): CEP20
- Mus musculus (house mouse): Cep20
- Rattus norvegicus (rat): Cep20
- Danio rerio (zebrafish): cep20

## References
- Sedjai F et al. Control of ciliogenesis by FOR20, a novel centrosome and pericentriolar satellite protein. J Cell Sci 123:2391-401 (2010) PMID:20551181
